Caption: The NLRP 3-IL-1 β signaling pathway in the pathogenesis of gout and DED
Paper: Correlation between gout and dry eye disease. Tongtong Chen, et al. Int Ophthalmol. 2024 Feb 20;44(1). PMC10879268, F1
Pathway figure: Correlation between gout and dry eye disease
